# Arpp21 (cyclic AMP-regulated phosphoprotein, 21)

Organism: Mus musculus
Source: PhosphoSitePlus regulatory sites

Modified sites with a known effect (1):
- S55 phosphorylation: QNQERRKsKSGAGKG | function: molecular association, regulation | process: signaling pathway regulation | protein binding: Calmodulin (induced) | note: Regulates PP2B suppression and PKA activation of calcium currents. | PMID 15499021

Protein type: Inhibitor
UniProt: Q9DCB4
